EC 1.3.8.2, 4,4'-diapophytoene desaturase (SABIO-RK enzyme)
Other names: 4,4'-diapophytoene:FAD oxidoreductase; dehydrosqualene desaturase; CrtN
Class: Oxidoreductases > Acting on the CH-CH group of donors > With a flavin as acceptor

Reactions measured:
- FAD + 4,4'-Diapophytoene <-> FADH2 + 4,4'-Diaphytofluene
- FAD + 4,4'-Diaphytofluene <-> FADH2 + 4,4'-Diapo-zeta-carotene
- FAD + 4,4'-Diapo-zeta-carotene <-> FADH2 + 4,4'-Diaponeurosporene